MICA
Organism: Homo sapiens
Identifier: Q29983
Protein name: MHC class I polypeptide-related sequence A

Regulation collected from pathway and interaction resources:
- HAPLN1 (Hyaluronan and proteoglycan link protein 1) acts on MICA [Cellinker, Wojtowicz2020; PMID 32822567]
- ICAM5 (Intercellular adhesion molecule 5) acts on MICA [Cellinker, Wojtowicz2020; PMID 32822567]
- LRRTM2 (Leucine-rich repeat transmembrane neuronal protein 2) acts on MICA [Cellinker, Wojtowicz2020; PMID 32822567]
- LTF (Lactotransferrin) acts on MICA [Cellinker, Wojtowicz2020; PMID 32822567]
- PCDHAC1 (Protocadherin alpha-C1) acts on MICA [Cellinker; PMID 32589946]
- PRTG (Protogenin) acts on MICA [Cellinker, Wojtowicz2020; PMID 32822567]
- HSF1 (Heat shock factor protein 1) induces transcription of MICA [ExTRI, TRRUST, DoRothEA confidence D; PMID 19139882, 23686482, 23902341]
- HIF1A (Hypoxia-inducible factor 1-alpha) induces transcription of MICA [GEREDB, TRRUST, DoRothEA confidence D; PMID 20566410, 21092233]
- NFKB1 complex induces transcription of MICA [ExTRI, GEREDB, TRRUST; PMID 15494508, 22170063]
- NFKB1+NFKB2 complex induces transcription of MICA [ExTRI, GEREDB, TRRUST; PMID 15494508, 22170063]
- NFKB1+REL complex induces transcription of MICA [ExTRI, GEREDB, TRRUST; PMID 15494508, 22170063]
- NFKB1+RELA complex induces transcription of MICA [ExTRI, GEREDB, TRRUST; PMID 15494508, 22170063]
- NFKB1+RELB complex induces transcription of MICA [ExTRI, GEREDB, TRRUST; PMID 15494508, 22170063]
- NFKB2 complex induces transcription of MICA [ExTRI, GEREDB, TRRUST; PMID 15494508, 22170063]
- NFKB2+REL complex induces transcription of MICA [ExTRI, GEREDB, TRRUST; PMID 15494508, 22170063]
- NFKB2+RELA complex induces transcription of MICA [ExTRI, GEREDB, TRRUST; PMID 15494508, 22170063]
- NFKB2+RELB complex induces transcription of MICA [ExTRI, GEREDB, TRRUST; PMID 15494508, 22170063]
- REL complex induces transcription of MICA [ExTRI, GEREDB, TRRUST; PMID 15494508, 22170063]
- RELA complex induces transcription of MICA [ExTRI, GEREDB, TRRUST; PMID 15494508, 22170063]
- RELA+RELB complex induces transcription of MICA [ExTRI, GEREDB, TRRUST; PMID 15494508, 22170063]
- RELB complex induces transcription of MICA [ExTRI, GEREDB, TRRUST; PMID 15494508, 22170063]
- REL+RELA complex induces transcription of MICA [ExTRI, GEREDB, TRRUST; PMID 15494508, 22170063]
- REL+RELB complex induces transcription of MICA [ExTRI, GEREDB, TRRUST; PMID 15494508, 22170063]
- STAT3 (Signal transducer and activator of transcription 3) represses transcription of MICA [ExTRI, NTNU.Curated, Pavlidis2021, TRRUST, DoRothEA confidence D; PMID 21257710, 23686482]
- GATA2 (Endothelial transcription factor GATA-2) induces transcription of MICA [Pavlidis2021; PMID 27528231]
- HDAC1 (Histone deacetylase 1) represses transcription of MICA [TRRUST; PMID 17625602]
- NFKB1 (Nuclear factor NF-kappa-B p105 subunit) induces transcription of MICA [RegNetwork, TRED, TRRUST, DoRothEA confidence A; PMID 15494508]
- RELA (Transcription factor p65) induces transcription of MICA [ExTRI, GEREDB, RegNetwork, TRED, TRRUST, DoRothEA confidence A; PMID 15494508]
- SP1 (Transcription factor Sp1) induces transcription of MICA [ExTRI, TRRUST, DoRothEA confidence D; PMID 19139882]
- hsa-miR-373-3p targets the mRNA of MICA [miRecords; PMID 15685193]
- Binding partners, no direction known: KLRC4 [HPRD, SPIKE; PMID 10426993, 11323699, 17145710]

Intercellular roles and location: adhesion, cell adhesion, cell surface, cell surface ligand, extracellular, intracellular, ligand, plasma membrane, plasma membrane transmembrane, secreted, transmembrane